Pathway figure: Natural Alkaloid, 6-Hydroxymethyldihydronitidine, Suppresses Tumor Progression by Co-Regulating Apoptosis, Ferroptosis, and FAK Pathways
Paper: A Natural Alkaloid, 6-Hydroxymethyldihydronitidine, Suppresses Tumor Progression by Co-Regulating Apoptosis, Ferroptosis, and FAK Pathways. Haojing Jiang, et al. Biomolecules. 2025 Jun;15(6). PMC12190358, S1

Caption: Signaling pathway of 6-HMDN-induced tumor cell apoptosis
